Text mining of the figure suggests these Homo sapiens genes: NOTCH1, CCNB1, EIF2A, CDK1, BAX, CASP3

Caption: Mechanism and signaling pathways of the inhibitory effects of HST on the proliferation of LUSC cells. HST inhibited the proliferation of LUSC cells by inducing G2/M phase arrest, suppressing the Notch1 signaling pathway to induce ER stress, and ultimately leading to apoptosis of LUSC cells. This figure was drawn using Figdraw (https://www.figdraw.com/). C-Casp3, cleaved capase-3; ER, endoplasmic reticulum; Grp78, glucose-regulated protein 78; HST, hesperetin; LUSC, lung squamous cell carcinoma
Paper: Hesperetin induces apoptosis in lung squamous carcinoma cells via G2/M cycle arrest, inhibition of the Notch1 pathway and activation of endoplasmic reticulum stress. Qianlong Xie, et al. Int J Mol Med. 2025 May;55(5). PMC11936485, F8
Pathway figure: Mechanism and signaling pathways of the inhibitory effects of HST on the proliferation of LUSC cells
